OR4C45 (Homo sapiens): relations recorded in Comparative Toxicogenomics Database

OR4C45 is affected by Lactic Acid [PMID 30851411]; aflatoxin B1 [PMID 27153756]; benzo[a]pyrene [PMID 27901495].